G protein-coupled receptor 25
KEGG ortholog K08405
Symbol: GPR25

Genes in model organisms
  Homo sapiens (human): GPR25
  Rattus norvegicus (rat): Gpr25
